iECED1_1282: Histidine metabolism
Organism: Escherichia coli ED1a
1 reaction.

1. Urocanase, EC 4.2.1.49
   H2O + Urocanate -> 4-Imidazolone-5-propanoate  (cytosol) Closed in the default model.